Relations of Homo sapiens MYL3 in Comparative Toxicogenomics Database, through Pathway Commons

MYL3 is affected by 4,4'-sulfonyldiphenol [PMID 33476716]; benzo[a]pyrene [PMID 27901495]; bisphenol A [PMID 25181051, 30951980, 31601247, 32028606, 32145629, 33476716 and 1 more]; bisphenol F [PMID 31601247]; disodium selenite [PMID 18175754]; doxorubicin [PMID 28940058, 29385562, 29803840]; etoposide [PMID 29397400]; fulvestrant [PMID 31601247]; sunitinib [PMID 31533062]; triclosan [PMID 30510588]; valproic acid [PMID 25979313, 29154799]; zoledronic acid [PMID 24714768].